MNXR117685: reaction in the MetaNetX namespace

Reaction: acetyl-CoA + L-ornithine = N(5)-acetyl-L-ornithine + H(+) + CoA
Mass and charge balanced.
Compounds:
- acetyl-CoA (MNXM1104266; chebi:57288), C23H34N7O17P3S, charge -4, SMILES CC(=O)SCCNC(=O)CCNC(=O)[C@H](O)C(C)(C)COP(=O)([O-])OP(=O)([O-])OC[C@H]1O[C@@H](N2C=NC3=C2N=CN=C3N)[C@H](O)[C@@H]1OP(=O)([O-])[O-]
- L-ornithine (MNXM741175; chebi:46911), C5H13N2O2, charge 1, SMILES [NH3+]CCC[C@H]([NH3+])C(=O)[O-]
- N(5)-acetyl-L-ornithine (MNXM12322; chebi:44673), C7H14N2O3, charge 0, SMILES CC(=O)NCCC[C@H](N)C(=O)O
- H(+) (MNXM1; mnx:PROTON), H, charge 1, SMILES [H+]
- CoA (MNXM727276; chebi:57287), C21H32N7O16P3S, charge -4, SMILES CC(C)(COP(=O)([O-])OP(=O)([O-])OC[C@H]1O[C@@H](N2C=NC3=C2N=CN=C3N)[C@H](O)[C@@H]1OP(=O)([O-])[O-])[C@@H](O)C(=O)NCCC(=O)NCCS
EC numbers: 2.3.1.M89

The same reaction in each source database:
- MetaCyc RXN-12667: acetyl-CoA + L-ornithine => N5-acetyl-L-ornithine + coenzyme A + H+
- ModelSEED rxn41978: Acetyl-CoA + Ornithine = CoA + H+ + L-N-delta-acetylornithine
